CellML model, repository biosimulations/biosimulations-physiome: Guyton Model: muscle_O2_delivery

Publication: PMID 4334846

This CellML model has been validated. Due to the differences between procedural code (in this case C-code) and declarative languages (CellML), some aspects of the original model were not able to be encapsulated by the CellML model (such as the damping of variables). This may effect the transient behaviour of the model, however the steady-state behaviour would remain the same. The equations in this file and the steady-state output from the model conform to the results from the MODSIM program.
Arthur Guyton (1919-2003) was an American physiologist who became famous for his 1950s experiments in which he studied the physiology of cardiac output and its relationship with the peripheral circulation. The results of these experiments challenged the conventional wisdom that it was the heart itself that controlled cardiac output. Instead Guyton demonstrated that it was the need of the body tissues for oxygen which was the real regulator of cardiac output. The "Guyton Curves" describe the relationship between right atrial pressures and cardiac output, and they form a foundation for understanding the physiology of circulation.
The Guyton model of fluid, electrolyte, and circulatory regulation is an extensive mathematical model of human circulatory physiology, capable of simulating a variety of experimental conditions, and contains a number of linked subsystems relating to circulation and its neuroendocrine control.
This is a CellML translation of the Guyton model of the regulation of the circulatory system. The complete model consists of separate modules each of which characterise a separate physiological subsystems. The Circulation Dynamics is the primary system, to which other modules/blocks are connected. The other modules characterise the dynamics of the kidney, electrolytes and cell water, thirst and drinking, hormone regulation, autonomic regulation, cardiovascular system etc, and these feedback on the central circulation model. The CellML code in these modules is based on the C code from the programme C-MODSIM created by Dr Jean-Pierre Montani.
The tissues of the body are divided into non-muscle tissues and muscle tissues, and the delivery of oxygen to each one of these is calculated separately. The principal reason for this separation is that during muscle activity, the delivery of oxygen to the muscles increases tremendously and correspondingly affects the blood flow through the muscles. This particular CellML model describes the delivery of oxygen to the muscle, and several aspects of local cellular usage of oxygen are also calculated.
There are several publications referring to the Guyton model. One of these papers is cited below:
Circulation: Overall Regulation, A.C. Guyton, T.G. Coleman, and H.J. Granger, 1972, Annual Review of Physiology , 34, 13-44. PubMed ID: 4334846

Component muscle_O2_delivery
  values: BFM = 0.989949 L per minute, OVA = 204.497 mL per L, HM = 40.0381, AOM = 1.00002
Component M_O2_blood_supply
  O2ARTM = OVA * BFM
Component M_venous_O2_content
  OVS = (O2ARTM - RMO) / (HM * 5.25 * BFM)
  PVO = 57.14 * OVS * EXC^EXCXP2
Component metabolic_O2_consumption_by_M_tissue
  P2O = {38 if PMO > 38; otherwise PMO}
  MMO = AOM * OMM * EXC * (1 - (38.0001 - P2O)^3 / 54872)
Component delivery_of_O2_to_M_tissues
  RMO = (PVO - PMO) * PM5 * BFM
Component volume_of_O2_in_M_tissue
  values: QOM1 = 48.0839 mL
  DO2M = RMO - MMO
  d(QOM1)/dtime = DO2M
  QOM = {0.0001 if QOM1 < 0.0001; otherwise QOM1}
Component pressure_of_O2_in_M_tissue_cells
  PMO = PK2 * QOM
Component parameter_values
  values: EXC = 1, EXCXP2 = 0.17, OMM = 57.1 mL per minute, PM5 = 30 per mmHg, PK2 = 0.79167 mmHg per mL